Phospholipid olefinic fatty acid (cpd11827) in ModelSEED biochemistry

formula C14H21O8PR3, charge -1, mass 351.0; SMILES */C=C\CCCCCCCC(=O)OC(COC(*)=O)COP(=O)([O-])O*

KEGG C01229

Consumed in:
- S-Adenosyl-L-methionine + Phospholipid olefinic fatty acid <=> S-Adenosyl-homocysteine + H+ + Phospholipid methylene fatty acid (rxn06372, EC 2.1.1.16)
- S-Adenosyl-L-methionine + Phospholipid olefinic fatty acid <=> S-Adenosyl-homocysteine + H+ + Phospholipid cyclopropane fatty acid (rxn06373, EC 2.1.1.79)